Reaction: H(+) + 3-isopropenyl-6-oxoheptanoate = 7-hydroxy-4-isopropenyl-7-methyloxepan-2-one
Mass and charge balanced.
Compounds:
- H(+) (MNXM1; mnx:PROTON), H, charge 1, SMILES [H+]
- 3-isopropenyl-6-oxoheptanoate (MNXM6091; chebi:64234), C10H15O3, charge -1, SMILES C=C(C)C(CCC(C)=O)CC(=O)[O-]
- 7-hydroxy-4-isopropenyl-7-methyloxepan-2-one (MNXM5028; chebi:64274), C10H16O3, charge 0, SMILES C=C(C)C1CCC(C)(O)OC(=O)C1

The same reaction in each source database:
- MetaCyc: a 7-hydroxy-4-isopropenyl-7-methyloxepan-2-one => a 3-isopropenyl-6-oxoheptanoate + H+
- Rhea: 7-hydroxy-4-isopropenyl-7-methyloxepan-2-one = 3-isopropenyl-6-oxoheptanoate + H(+)
- ModelSEED: 3-Isopropenyl-4H-hexano-lactones = H+ + 3-Isopropenyl-6-oxoheptanoates

Names: monocyclic monoterpene ketone monooxygenase; (-)-menthone,NADPH:oxygen oxidoreductase; 1-hydroxy-2-oxolimonene 1,2-monooxygenase; MMKMO; RXN-9955.c; dihydrocarvone 1,2-monooxygenase
EC numbers: 1.14.13.105 (monocyclic monoterpene ketone monooxygenase)
Source identifiers: MetaCyc RXN-9955, Rhea 32599, ModelSEED rxn25949
MetaNetX MNXR123085
